MIBiG BGC0003334: drimentine A, drimentine C, drimentine G, drimentine F

Organism: Streptomyces youssoufiensis strain OUC6819 (NCBI taxon 654447)
Biosynthetic class: other (CDPS)
Locus: MG776357. Evidence linking the locus to the compound: Heterologous expression [doi:10.1038/s41467-018-06411-x]; Enzymatic assays [doi:10.1016/j.tet.2022.133213]
Annotation: completeness complete, quality questionable.

Compounds
- drimentine A: C32H45N3O2, 503.3512 Da; SMILES CC(C)C[C@H]1C(=O)N2[C@@H](C[C@@]3([C@H]2NC4=CC=CC=C43)C[C@H]5C(=C)CC[C@@H]6[C@@]5(CCCC6(C)C)C)C(=O)N1; structure evidence: MS/MS [doi:10.1038/s41467-018-06411-x]; database ids pubchem:102434585
- drimentine C: C31H41N3O2, 487.3199 Da; SMILES C[C@]12CCCC([C@@H]1CCC(=C)[C@@H]2C[C@@]34C[C@H]5C(=O)N6CCC[C@H]6C(=O)N5[C@@H]3NC7=CC=CC=C47)(C)C; structure evidence: MS/MS [doi:10.1038/s41467-018-06411-x]; database ids pubchem:71718233
- drimentine G: C31H43N3O2, 489.3355 Da; SMILES CC(C)[C@H]1C(=O)N2[C@@H](C[C@@]3([C@H]2NC4=CC=CC=C43)C[C@H]5C(=C)CC[C@@H]6[C@@]5(CCCC6(C)C)C)C(=O)N1; structure evidence: MS/MS [doi:10.1038/s41467-018-06411-x]; database ids pubchem:60166415
- drimentine F: C32H45N3O2, 503.3512 Da; SMILES CC(C)[C@H]1C(=O)N2[C@@H](C[C@@]3([C@H]2NC4=CC=CC=C43)C[C@H]5C(=C)CC[C@@H]6[C@@]5(CCCC6(C)C)C)C(=O)N1C; structure evidence: MS/MS [doi:10.1038/s41467-018-06411-x]; database ids pubchem:60166414

Annotated genes
- dmtA1 (AVP32200.1): terpene cyclase
- dmtB1 (AVP32201.1): cyclodipeptide synthase
- dmtC1 (AVP32202.1): phytoene synthase

Enzyme order: dmtB1->dmtC1->dmtA1 => drimentine A (CC(C)C[C@H]1C(=O)N2[C@@H](C[C@@]3([C@H]2NC4=CC=CC=C43)C[C@H]5C(=C)CC[C@@H]6[C@@]5(CCCC6(C)C)C)C(=O)N1) [doi:10.1038/s41467-018-06411-x]

References: doi:10.1038/s41467-018-06411-x, doi:10.1016/j.tet.2022.133213